Reaction: reduced [NADPH--hemoprotein reductase] + (24S)-hydroxycholesterol + O2 = oxidized [NADPH--hemoprotein reductase] + (24S)-7alpha-dihydroxycholesterol + H2O
Not balanced or not checked.
Compounds:
- reduced [NADPH--hemoprotein reductase] (MNXM1090405; rheaG:11964)
- (24S)-hydroxycholesterol (MNXM1103818; chebi:34310), C27H46O2, charge 0, SMILES CC(C)[C@@H](O)CC[C@@H](C)[C@H]1CC[C@H]2[C@@H]3CC=C4C[C@@H](O)CC[C@]4(C)[C@H]3CC[C@]12C
- O2 (MNXM735438; chebi:15379), O2, charge 0, SMILES O=O
- oxidized [NADPH--hemoprotein reductase] (MNXM1090406; rheaG:11965)
- (24S)-7alpha-dihydroxycholesterol (MNXM1104855; chebi:37640), C27H46O3, charge 0, SMILES CC(C)[C@@H](O)CC[C@@H](C)[C@H]1CC[C@H]2[C@@H]3[C@H](O)C=C4C[C@@H](O)CC[C@]4(C)[C@H]3CC[C@]12C
- H2O (WATER; mnx:WATER), H2O, charge 0, SMILES [H]O[H]

The same reaction in each source database:
- Rhea: (24S)-hydroxycholesterol + reduced [NADPH--hemoprotein reductase] + O2 = (24S)-7alpha-dihydroxycholesterol + oxidized [NADPH--hemoprotein reductase] + H2O + H(+)

Names: 24-hydroxycholesterol 7alpha-hydroxylase
EC numbers: 1.14.14.26 (24-hydroxycholesterol 7alpha-hydroxylase)
Source identifiers: Rhea 46124
MetaNetX MNXR168808
